SARS coronavirus accessory protein 6
KEGG ortholog K24580

## Pathways
  Viral genome structure (map03230)
  Virion - Coronavirus (map03262)
  Coronavirus disease - COVID-19 (map05171)

## Networks
  SARS coronavirus 2 (SARS-CoV-2) (nt06171)
  TLR signaling (nt06517)
  RLR signaling (nt06519)
  SARS-CoV-2 nsp6 and ORF6 to RIG-I-IRF7/3 signaling pathway (N01319)
  SARS-CoV-2 nsp1/6/13, ORF3a/6/7b and M to IFN signaling pathway (N01321)

## Functional classification
  KEGG Orthology (KO) > Brite Hierarchies > Viral protein families > Viral proteins
  Viral proteins > +ssRNA viruses > Coronavirus

## References
  Wu F et al. A new coronavirus associated with human respiratory disease in China. Nature 579:265-269 (2020) doi:10.1038/s41586-020-2008-3
